CHP1: pathway-derived functional interactions
Reactome functional interaction network. Organism: Homo sapiens.

- CHP1 is functionally linked, without direction, to [same complex, shared input] CD44, HMMR, HYAL2, LYVE1, STAB2.
- CHP1 is functionally linked, without direction, to [same complex] SLC9A1.
- CHP1 is functionally linked, without direction, to [shared input] CALM3.